o-succinylbenzoate synthase
EC 4.2.1.113
Class: Lyases > Carbon-oxygen lyases > Hydro-lyases
Systematic name: (1R,6R)-6-hydroxy-2-succinylcyclohexa-2,4-diene-1-carboxylate hydro-lyase (2-succinylbenzoate-forming)
Also called: o-succinylbenzoic acid synthase; OSB synthase; OSBS; 2-succinylbenzoate synthase; MenC

## Reaction
(1R,6R)-6-hydroxy-2-succinylcyclohexa-2,4-diene-1-carboxylate = 2-succinylbenzoate + H2O

## Reactions in KEGG
2-Succinylbenzoate + H2O <=> (1R,6R)-6-Hydroxy-2-succinylcyclohexa-2,4-diene-1-carboxylate (R04031)

## Substrates
(1R,6R)-6-hydroxy-2-succinylcyclohexa-2,4-diene-1-carboxylate

## Products
2-succinylbenzoate; H2O

## Pathways
Ubiquinone and other terpenoid-quinone biosynthesis (map00130)
Metabolic pathways (map01100)
Biosynthesis of secondary metabolites (map01110)

## Comment
Belongs to the enolase superfamily and requires divalent cations, preferably Mg2+ or Mn2+, for activity. Forms part of the vitamin-K-biosynthesis pathway.

## Orthologs
isochorismate synthase / 2-succinyl-5-enolpyruvyl-6-hydroxy-3-cyclohexene-1-carboxylate synthase / 2-succinyl-6-hydroxy-2,4-cyclohexadiene-1-carboxylate synthase / o-succinylbenzoate synthase (PHYLLO, K14759): Arabidopsis PHYLLO
o-succinylbenzoate synthase (menC, K02549): E. coli menC

## History
EC 4.2.1.113 created 2007

## References
Sharma V et al. Menaquinone (vitamin K2) biosynthesis: cloning, nucleotide sequence, and expression of the menC gene from Escherichia coli. J Bacteriol 175:4917-21 (1993) PMID:8335646
Klenchin VA et al. Evolution of enzymatic activity in the enolase superfamily: structural and mutagenic studies of the mechanism of the reaction catalyzed by o-succinylbenzoate synthase from Escherichia coli. Biochemistry 42:14427-33 (2003) PMID:14661953
Palmer DR et al. Unexpected divergence of enzyme function and sequence: "N-acylamino acid racemase" is o-succinylbenzoate synthase. Biochemistry 38:4252-8 (1999) PMID:10194342
Thompson TB et al. Evolution of enzymatic activity in the enolase superfamily: structure of o-succinylbenzoate synthase from Escherichia coli in complex with Mg2+ and o-succinylbenzoate. Biochemistry 39:10662-76 (2000) PMID:10978150
Taylor Ringia EA et al. Evolution of enzymatic activity in the enolase superfamily: functional studies of the promiscuous o-succinylbenzoate synthase from Amycolatopsis. Biochemistry 43:224-9 (2004) PMID:14705949
